Curated chemical-gene interactions, Comparative Toxicogenomics Database
Organism: Pelophylax nigromaculatus

Effects on cell and tissue processes:
- the compound results in decreased positive regulation of neuronal action potential, in Sciatic Nerve (PMID 26038703)

Compound: linalyl acetate (MeSH C074463)
